Curated model of A. baumannii AYE (BioModels MODEL2406250007): SPRMD transport
Organism: Acinetobacter baumannii AYE
1 reaction.

- ATP [cytosol] + H2O [cytosol] + Spermidine [extracellular space] → ADP [cytosol] + H+ [cytosol] + Phosphate [cytosol] + Spermidine [cytosol]. Spermidine transport via ABC system (EC 3.6.3.31), no gene assigned. Rhea 30000, 29999; MetaNetX MNXR104494.